Dowling Degos Diseases and Notch signaling
Pleiotropic Role of Notch Signaling in Human Skin Diseases. Rossella Gratton, et al. Int J Mol Sci. 2020 Jun;21(12):4214. PMC7353046, F6

Dowling Degos Diseases and Notch signaling. Dowling Degos Disease (DDD) is a rare skin genodermatosis characterized by hyperkeratotic papules and reticulate hyperpigmentation. Classical DDD is induced by mutations in KRT5 gene encoding for keratin 5, and the latter is a fundamental protein required for the synthesis of intermediate filaments, principally in the epidermal cells of the stratum basale. The loss of expression of KRT5 during epidermal differentiation seems to be linked to an activation of Notch signaling, therefore negatively impacting epithelial remodeling. Other genes involved in DDD are POFUT1, POGLUT1 and PSENEN, encoding for GDP-fucose protein O-fucosyltransferase 1 (POFUT1), Protein O-glucosyltransferase 1 (POGLUT1) and presenilin enhancer protein 2 (PSENEN), respectively. POFUT1 mutations lead to nonsense-mediated decay of the transcript, to impaired Notch signaling and to an abnormal pigmentation of the skin. Mutations in POGLUT1 gene presumably cause a nonsense-mediated decay of mRNA resulting in haploinsufficiency, in a blockade of the Notch pathway and in promoting cell differentiation. Pathogenic PSENEN variants impair Notch signaling and cause an aberrant differentiation and pigmentation of the epidermis, leading to reticulate pigmentation, comedones, follicular hyperkeratosis, nodules and scars. Pointed arrows (→) define the induction of the indicated process or associated function, while the truncated arrow (T) designates the inhibition of the described process.

Candidate Homo sapiens genes, from OCR of the figure and alias matching: POFUT1, POGLUT1, PSENEN, KRT5
Candidate Mus musculus genes, from OCR of the figure and alias matching: Pofut1, Poglut1, Psenen, Krt5
